signaling pathway from g-protein families
Signed pathway graph from BioCarta. Organism: Homo sapiens.
Genes (12): CALM3, CREB1, ELK1, GNAQ, HRAS, MAP2K1, MAPK3, NFATC1, PLCG1, PRRT2, RAF1, RPS6KA3

- G-alpha-i/G-beta/G-gamma activates or gives rise to (+) HRAS; G-alpha-S/AC
- G-alpha-S/AC activates or gives rise to (+) cAMP
- PIP2 activates or gives rise to (+) IP3; DAG
- IP3 activates or gives rise to (+) Ca2+
- Ca2+ activates or gives rise to (+) PKC
- ATP activates or gives rise to (+) cAMP
- cAMP activates or gives rise to (+) PKA
- PKA activates or gives rise to (+) CREB1
- CaM/Ca ++ is a complex of CaM, Ca2+
- CaM/Ca ++ activates or gives rise to (+) Calcineurin
- Calcineurin activates or gives rise to (+) NFATc
- NFATc activates or gives rise to (+) NFATc
- GNAQ activates or gives rise to (+) PLCG1
- PLCG1 activates or gives rise to (+) DAG
- DAG activates or gives rise to (+) PKC
- PKC activates or gives rise to (+) RAF1
- MAPK3 activates or gives rise to (+) ELK1; RPS6KA3
- RPS6KA3 activates or gives rise to (+) CREB1
- MAP2K1 activates or gives rise to (+) MAPK3
- RAF1 activates or gives rise to (+) MAP2K1
- HRAS activates or gives rise to (+) nucleoside diphosphate; RAF1; HRAS; guanosine 5`-triphosphate
- guanosine 5`-triphosphate activates or gives rise to (+) nucleoside diphosphate; HRAS
- nucleoside diphosphate activates or gives rise to (+) HRAS; guanosine 5`-triphosphate